Glycan: (Gal)1 (GalNAc)1 (Neu5Ac)1
KEGG glycan G00261

## Properties
  Mass: 674.6
  Composition: (Gal)1 (GalNAc)1 (Neu5Ac)1

## References
  Sueyoshi S et al. Carbohydrate structures of recombinant soluble lamp-1 and leukosialin containing sialyl Le(x) terminus. Bioorg Med Chem 2:1331-8 (1994) PMID:7757427
  Capon C et al. Sulfated lewis X determinants as a major structural motif in glycans from LS174T-HM7 human colon carcinoma mucin. J Biol Chem 272:31957-68 (1997) PMID:9405387
  Garner B et al. Structural elucidation of the N- and O-glycans of human apolipoprotein(a): role of o-glycans in conferring protease resistance. J Biol Chem 276:22200-8 (2001) PMID:11294842
  Wuttke M et al. Structural characterization of human recombinant and bone-derived bone sialoprotein. Functional implications for cell attachment and hydroxyapatite binding. J Biol Chem 276:36839-48 (2001) PMID:11459848
  Schulz BL et al. Identification of two highly sialylated human tear-fluid DMBT1 isoforms: the major high-molecular-mass glycoproteins in human tears. Biochem J 366:511-20 (2002) PMID:12015815
  Backstrom M et al. Recombinant MUC1 mucin with a breast cancer-like O-glycosylation produced in large amounts in Chinese-hamster ovary cells. Biochem J 376:677-86 (2003) PMID:12950230
  Krotkiewski H et al. Structural analysis by fast-atom-bombardment mass spectrometry of the mixture of alditols derived from the O-linked oligosaccharides of murine glycophorins. Carbohydr Res 184:27-38 (1988) PMID:3242812
  Van Pelt J et al. Structural analysis of O-glycosidic type of sialyloligosaccharide-alditols derived from urinary glycopeptides of a sialidosis patient. Eur J Biochem 174:183-7 (1988) PMID:3371361
  Edge AS et al. Characterization of O-glycosidically linked oligosaccharides of rat erythrocyte membrane sialoglycoproteins. Biochemistry 25:8017-24 (1986) PMID:3801456
  Hokke CH et al. Structural analysis of the sialylated N- and O-linked carbohydrate chains of recombinant human erythropoietin expressed in Chinese hamster ovary cells. Sialylation patterns and branch location of dimeric N-acetyllactosamine units. Eur J Biochem 228:981-1008 (1995) PMID:7737204
